MNXR198384: reaction in the MetaNetX namespace

Reaction: UDP (MNXM1102128) + (3beta,12beta)-3,12-dihydroxydammar-24-en-20-yl beta-D-glucopyranoside (MNXM1368177) + H(+) (MNXM1) = UDP-alpha-D-glucose (MNXM1364019) + (20S)-protopanaxadiol (MNXM727267)
Mass and charge balanced.
Compounds:
- UDP (MNXM1102128; chebi:58223), C9H11N2O12P2, charge -3, SMILES O=C1C=CN([C@@H]2O[C@H](COP(=O)([O-])OP(=O)([O-])[O-])[C@@H](O)[C@H]2O)C(=O)N1
- (3beta,12beta)-3,12-dihydroxydammar-24-en-20-yl beta-D-glucopyranoside (MNXM1368177; seedM:cpd35012), C36H62O8, charge 0, SMILES CC(C)=CCCC(C)(O[C@@H]1O[C@H](CO)[C@@H](O)[C@H](O)[C@H]1O)[C@H]1CC[C@]2(C)[C@@H]1[C@H](O)C[C@H]1[C@@]3(C)CC[C@H](O)C(C)(C)[C@@H]3CC[C@]12C
- H(+) (MNXM1; mnx:PROTON), H, charge 1, SMILES [H+]
- UDP-alpha-D-glucose (MNXM1364019; chebi:58885), C15H22N2O17P2, charge -2, SMILES O=C1C=CN([C@@H]2O[C@H](COP(=O)([O-])OP(=O)([O-])O[C@H]3O[C@H](CO)[C@@H](O)[C@H](O)[C@H]3O)[C@@H](O)[C@H]2O)C(=O)N1
- (20S)-protopanaxadiol (MNXM727267; chebi:75950), C30H52O3, charge 0, SMILES CC(C)=CCC[C@](C)(O)[C@H]1CC[C@]2(C)[C@@H]1[C@H](O)C[C@@H]1[C@@]3(C)CC[C@H](O)C(C)(C)[C@@H]3CC[C@]12C

The same reaction in each source database:
- ModelSEED rxn48519: UDP-glucose + Protopanaxadiol = UDP + (3beta,12beta)-3,12-dihydroxydammar-24-en-20-yl beta-D-glucopyranoside
